Drug: Sagopilone (USAN/INN)
KEGG drug D09721

## Properties
- Formula: C30H41NO6S
- Exact mass: 543.2655
- Mol weight: 543.72

## Efficacy
- Antineoplastic

## Comment
- Epothilone B analog
- epothilone
- microtubule stabilizer
- Treatment of advanced solid tumors

## Cross-references
- CAS: 305841-29-6
- PubChem: 124490461
- ChEBI: 177512
- LigandBox: D09721
